Potential metabolic pathway by which H
Helicobacter pylori Relies Primarily on the Purine Salvage Pathway for Purine Nucleotide Biosynthesis. George Liechti, et al. J Bacteriol. 2012 Feb;194(4):839-854. PMC3272961, F13

Potential metabolic pathway by which H. pylori is capable of generating GMP and AMP from a single purine source, adenine. The pathway for adenine processing assumes weak APRTase activity and the presence of an adenosine deaminase. (Step 1) Adenine is utilized by APRTase to generate AMP, while simultaneously, purine nucleoside phosphorylase is adding a sugar moiety to adenine (generating adenosine), which allows for recognition of the nucleoside by adenosine deaminase. (2) Adenosine is deaminated to inosine, which is then (3) phosphorlyated to hypoxanthine, allowing for (4) utilization by H. pylori's Gpt. Subsequently, GMP and AMP are produced via the usual fashion, (5) first from IMP to XMP or adenylsuccinate and (6) finally to GMP and AMP.
